Enzyme: Pak1
Species: Rattus norvegicus
Database: iPTMnet
Note: the organism is that of the substrates

Substrates (phosphorylation sites) (2):
- Pak1 (p21 (RAC1) activated kinase 1): S144 (UniProt); S149 (UniProt); S198 (UniProt); S203 (UniProt); S21 (UniProt); S57 (UniProt); T422 (UniProt); PMID 9032240, 22669945
- Syn1 (synapsin I): S603 (SIGNOR); PMID 12237306
